Organism: Mus musculus
Source: miRTarBase
Content: experimentally tested microRNA to target interactions; genes are those of the organism named

Repressed targets with strong evidence (1):
- Snai1 (snail family zinc finger 1): Luciferase reporter assay (site gccccgggagaaagauguuuacauu); PMID 22227196

microRNA: hsa-miR-30d-5p
